Serpin E2 promotes breast cancer metastasis by remodeling the tumor matrix and polarizing tumor associated macrophages
Serpin E2 promotes breast cancer metastasis by remodeling the tumor matrix and polarizing tumor associated macrophages . Tatiana Smirnova, et al. Oncotarget. 2016 Dec 13;7(50):82289-82304. PMC5347692, F7

The LRP1 receptor is expressed on tumor cells and on macrophages and we propose that serpinE2 targeting with Ab11 impacts on LRP1 signaling in both cell types. (A) In metastatic tumors, serpinE2-LRP1 binding stimulates ERK signaling and secretion of CCL2. Tumor cells display hyperactivation of receptor tyrosine kinases (RTKs); FGFRs, which are active in the 4T1 model, also stimulate ERK pathway activation. We speculate that in macrophages, the combination of high CCL2 levels and serpinE2-activated LRP1 promotes the M2 phenotype. Indeed, there are high levels of phagocytic, Texas-red positive M2 tumor associated macrophages (TAMs) in the metastatic tumors; they are known to be responsible for degrading the matrix during tumor development. (B) Ab11 or sepinE2 KD (not drawn in model) lowers ERK pathway activity and the secretion of CCL2, and stimulates TIMP1 secretion. Tyrosine kinase inhibitors (TKIs) block RTK signaling. The matrix-degrading M2 TAMs are decreased in Ab11-treated tumors. Moreover, depleting macrophages with clodronate liposomes results in deposition of a dense collagen matrix, similar to that observed in Ab11-treated tumors. Thus, we propose that the drop in CCL2, which contributes to a decrease in M2 TAMs, as well as blocking serpinE2, which skews the TAMs towards the M1 phenotype, causes the emergence of a dense collagen matrix that inhibits intravasation and metastatic dissemination.

Possible Homo sapiens genes, matched automatically to the figure's text: KIR3DL1, TIMP1, MAPK3, CCL2, MAPK1, SERPINE2
